Reaction: H(+) (MNXM1) + (-)-lariciresinol (MNXM738664) + NADPH (MNXM738702) = NADP(+) (MNXM5) + (-)-secoisolariciresinol (MNXM9367)
Mass and charge balanced.
Compounds:
- H(+) (MNXM1; mnx:PROTON), H, charge 1, SMILES [H+]
- (-)-lariciresinol (MNXM738664; chebi:67244), C20H24O6, charge 0, SMILES COC1=CC(C[C@@H]2CO[C@@H](C3=CC(OC)=C(O)C=C3)[C@@H]2CO)=CC=C1O
- NADPH (MNXM738702; chebi:57783), C21H26N7O17P3, charge -4, SMILES NC(=O)C1=CN([C@@H]2O[C@H](COP(=O)([O-])OP(=O)([O-])OC[C@H]3O[C@@H](N4C=NC5=C4N=CN=C5N)[C@H](OP(=O)([O-])[O-])[C@@H]3O)[C@@H](O)[C@H]2O)C=CC1
- NADP(+) (MNXM5; chebi:58349), C21H25N7O17P3, charge -3, SMILES NC(=O)C1=CC=C[N+]([C@@H]2O[C@H](COP(=O)([O-])OP(=O)([O-])OC[C@H]3O[C@@H](N4C=NC5=C4N=CN=C5N)[C@H](OP(=O)([O-])[O-])[C@@H]3O)[C@@H](O)[C@H]2O)=C1
- (-)-secoisolariciresinol (MNXM9367; chebi:65004), C20H26O6, charge 0, SMILES COC1=CC(C[C@@H](CO)[C@H](CO)CC2=CC(OC)=C(O)C=C2)=CC=C1O

The same reaction in each source database:
- ModelSEED: NADP + Secoisolariciresinol = NADPH + H+ + Lariciresinol

Names: (-)-secoisolariciresinol:NADP+ oxidoreductase; (+)-lariciresinol reductase
EC numbers: 1.23.1.2 ((+)-lariciresinol reductase)
Source identifiers: ModelSEED rxn40087
MetaNetX MNXR183319
